A mathematical model

Component R
  values: R = 0 picomolar
  d(R)/dtime = DR * pi_C - DB / pi_C * R
Component B
  values: B = 0 picomolar
  d(B)/dtime = DB / pi_C * R - kB * B
Component C
  values: C = 0 picomolar
  d(C)/dtime = DC * pi_L - DA * pi_C * C
Component pi_L
  values: k1 = 0.01 second order rate constant, k2 = 10 first order rate constant, k3 = 0.00058 second order rate constant, k4 = 0.017 first order rate constant, K = 10 picomolar, ko = 0.35 first order rate constant, rL = 1000 flux, KOP = 200000 picomole day picomole cells, KLP = 3e+06 picomole picomole cells
  pi_L = k3 / k4 * KLP / 1 * pi_P * B / (1 + k3 * K / k4 + k1 / (k2 * ko) * (KOP / 1 / pi_P * R + Io)) * (1 + IL / rL)
  Io = {90000 if time >= 80; otherwise 0}
  IL = {10000 if time >= 20; otherwise 0}
Component model_parameters
  values: DA = 0.7 first order rate constant, DC = 0.0021 flux, DR = 0.0007 flux, kB = 0.189 first order rate constant, f0 = 0.05, dB = 0.7 first order rate constant, IP = 0 flux, kP = 86 first order rate constant, C_s = 0.005 picomolar, SP = 250 flux, k5 = 0.02 second order rate constant, k6 = 3 first order rate constant
  DB = f0 * dB
  pi_C = (C + f0 * C_s) / (C + C_s)
  pi_P = (P + P_0) / (P + P_s)
  P = IP / kP
  P_0 = SP / kP
  P_s = k6 / k5

This is Modeling the interactions between osteoblast and osteoclast activities in bone remodeling (CellML model, repository ModelEngineering/ExplorerSB).

Publication: PMID 15234198

This CellML model represents an extension of the core model such that the receptor activator of NF-kB ligand (RANKL) is being added at a constant rate from day 20 and osteoprotegerin (OPG) is subsequently added 60 days later, also at a constant rate. The model runs in both OpenCell and COR to recreate the published results. The units are consistent throughout.
ABSTRACT: We propose a mathematical model explaining the interactions between osteoblasts and osteoclasts, two cell types specialized in the maintenance of the bone integrity. Bone is a dynamic, living tissue whose structure and shape continuously evolves during life. It has the ability to change architecture by removal of old bone and replacement with newly formed bone in a localized process called remodeling. The model described here is based on the idea that the relative proportions of immature and mature osteoblasts control the degree of osteoclastic activity. In addition, osteoclasts control osteoblasts differentially depending on their stage of differentiation. Despite the tremendous complexity of the bone regulatory system and its fragmentary understanding, we obtain surprisingly good correlations between the model simulations and the experimental observations extracted from the literature. The model results corroborate all behaviors of the bone remodeling system that we have simulated, including the tight coupling between osteoblasts and osteoclasts, the catabolic effect induced by continuous administration of PTH, the catabolic action of RANKL, as well as its reversal by soluble antagonist OPG. The model is also able to simulate metabolic bone diseases such as estrogen deficiency, vitamin D deficiency, senescence and glucocorticoid excess. Conversely, possible routes for therapeutic interventions are tested and evaluated. Our model confirms that anti-resorptive therapies are unable to partially restore bone loss, whereas bone formation therapies yield better results. The model enables us to determine and evaluate potential therapies based on their efficacy. In particular, the model predicts that combinations of anti-resorptive and anabolic therapies provide significant benefits compared with monotherapy, especially for certain type of skeletal disease. Finally, the model clearly indicates that increasing the size of the pool of preosteoblasts is an essential ingredient for the therapeutic manipulation of bone formation. This model was conceived as the first step in a bone turnover modeling platform. These initial modeling results are extremely encouraging and lead us to proceed with additional explorations into bone turnover and skeletal remodeling.
The original paper reference is cited below:
Modeling the interactions between osteoblast and osteoclast activities in bone remodeling, Vincent Lemaire, Frank L. Tobin, Larry D. Greller, Carolyn R. Cho, and Larry J. Suva, 2004, Journal of Theoretical Biology, 229, 293-309. PubMed ID: 15234198